# 2,2,4-Trimethyl-3-(4-fluorophenyl)-2H-1-benzopyran-7-ol acetate
KEGG compound C15056

[Properties]
- Formula: C20H19FO3
- Exact mass: 326.1318
- Mol weight: 326.3615

[Cross-references]
- PubChem: 17396053
- ChEBI: 79576
- NIKKAJI: J2.791.788G
